Text mining of the figure suggests these Homo sapiens genes: REG3A, RP9, PDAP1, LPIN1, METTL9, MAPK1, MAPK3, MAPK11, MAPK12, MAPK13, MAPK14, MAPK8, MAPK9, MAPK10, FABP4, GTF3A, TFAP2A, LYST, GPX1, GPX2, GPX3, GPX4, GPX5, GPX6, GPX7, GPX8, PIMREG

Caption: The regulation pathway of miRNAs and transcription factors involved in salt tolerance and anthocyanin biosynthesis
Paper: The ncRNAs Involved in the Regulation of Abiotic Stress-Induced Anthocyanin Biosynthesis in Plants. Bo Zhou, et al. Antioxidants (Basel). 2024 Jan;13(1). PMC10812613, F4
Pathway figure: NcRNAs Involved in the Regulation of Abiotic Stress-Induced Anthocyanin Biosynthesis in Plants
